Reaction catalysed:
- dimethylallyl phosphate + FMNH2 = prenylated FMNH2 + phosphate
Rhea reactions: dimethylallyl phosphate + FMNH2 = prenylated FMNH2 + phosphate (RHEA:37743)
Pathways recorded on its proteins:
- Cofactor biosynthesis; ubiquinone biosynthesis (3)

Swiss-Prot proteins (38 in 37 organisms):
- Aeropyrum pernix (strain ATCC 700893 / DSM 11879 / JCM 9820 / NBRC 100138 / K1): ubiX (Q9YBF0)
- Alkalihalophilus pseudofirmus (strain ATCC BAA-2126 / JCM 17055 / OF4) (Bacillus pseudofirmus): ubiX (P94300)
- Aquifex aeolicus (strain VF5): ubiX (O66811)
- Archaeoglobus fulgidus (strain ATCC 49558 / DSM 4304 / JCM 9628 / NBRC 100126 / VC-16): ubiX (O29054)
- Bacillus subtilis (strain 168): bsdB (P94404)
- Campylobacter jejuni subsp. jejuni serotype O:2 (strain ATCC 700819 / NCTC 11168): ubiX (Q9PPF1)
- Chlamydia muridarum (strain MoPn / Nigg): ubiX (Q9PKH2)
- Chlamydia pneumoniae (Chlamydophila pneumoniae): ubiX (Q9Z8S4)
- Chlamydia trachomatis serovar D (strain ATCC VR-885 / DSM 19411 / UW-3/Cx): ubiX (O84222)
- Deinococcus radiodurans (strain ATCC 13939 / DSM 20539 / JCM 16871 / CCUG 27074 / LMG 4051 / NBRC 15346 / NCIMB 9279 / VKM B-1422 / R1): ubiX (Q9RR91)
- Escherichia coli: ecdB (P69774)
- Escherichia coli (strain K12): ubiX (P0AG03)
- Escherichia coli O111:H-: ecdB (P69773)
- Escherichia coli O157:H7: ecdB (P69772), ubiX (P0AG04)
- Halalkalibacterium halodurans (strain ATCC BAA-125 / DSM 18197 / FERM 7344 / JCM 9153 / C-125) (Bacillus halodurans): ubiX (Q9KCC2)
- Helicobacter pylori (strain ATCC 700392 / 26695) (Campylobacter pylori): ubiX (O26011)
- Helicobacter pylori (strain J99 / ATCC 700824) (Campylobacter pylori J99): ubiX (Q9ZJE3)
- Lactiplantibacillus plantarum (strain ATCC BAA-793 / NCIMB 8826 / WCFS1) (Lactobacillus plantarum): lpdB (F9UT67)
- Methanocaldococcus jannaschii (strain ATCC 43067 / DSM 2661 / JAL-1 / JCM 10045 / NBRC 100440) (Methanococcus jannaschii): ubiX (Q57566)
- Methanothermobacter thermautotrophicus (strain ATCC 29096 / DSM 1053 / JCM 10044 / NBRC 100330 / Delta H) (Methanobacterium thermoautotrophicum): ubiX (O26250)
- Neisseria meningitidis serogroup A / serotype 4A (strain DSM 15465 / Z2491): ubiX (Q9JW78)
- Neisseria meningitidis serogroup B (strain ATCC BAA-335 / MC58): ubiX (Q9JXP4)
- Pseudomonas aeruginosa (strain ATCC 15692 / DSM 22644 / CIP 104116 / JCM 14847 / LMG 12228 / 1C / PRS 101 / PAO1): ubiX (Q9HX08)
- Pyrococcus abyssi (strain GE5 / Orsay): ubiX (Q9V030)
- Pyrococcus horikoshii (strain ATCC 700860 / DSM 12428 / JCM 9974 / NBRC 100139 / OT-3): ubiX (O58742)
- Rickettsia prowazekii (strain Madrid E): ubiX (Q9ZD09)
- Saccharolobus solfataricus (strain ATCC 35092 / DSM 1617 / JCM 11322 / P2) (Sulfolobus solfataricus): ubiX (Q9Y8K8)
- Saccharomyces cerevisiae (strain ATCC 204508 / S288c) (Baker's yeast): PAD1 (P33751)
- Salmonella typhi: ubiX (P0A246)
- Salmonella typhimurium (strain LT2 / SGSC1412 / ATCC 700720): ubiX (P0A245)
- Sedimentibacter hydroxybenzoicus (Clostridium hydroxybenzoicum): shdB (Q4R101)
- Streptomyces coelicolor (strain ATCC BAA-471 / A3(2) / M145): ubiX (Q9KYP1)
- Streptomyces sp. (strain D7): vdcB (Q9X696)
- Synechocystis sp. (strain ATCC 27184 / PCC 6803 / Kazusa): ubiX (P72743)
- Thauera aromatica: ubiX (P57767)
- Thermoplasma acidophilum (strain ATCC 25905 / DSM 1728 / JCM 9062 / NBRC 15155 / AMRC-C165): ubiX (Q9HJ72)
- Vibrio cholerae serotype O1 (strain ATCC 39315 / El Tor Inaba N16961): ubiX (Q9KP38)

This is EC 2.5.1.129, flavin prenyltransferase.
Class: Transferases (EC 2.-.-.-) > Transferring alkyl or aryl groups, other than methyl groups (EC 2.5.-.-) > Transferring alkyl or aryl groups, other than methyl groups (EC 2.5.1.-)
Comments:
- The enzyme produces the modified flavin cofactor prenylated FMNH2, which is required by EC 4.1.1.98 and EC 4.1.1.102.
- The enzyme acts as a flavin prenyltransferase, linking a prenyl moiety to the flavin N-5 and C-6 atoms and thus adding a fourth non-aromatic ring to the flavin isoalloxazine group.
